Complex: transcription factor TFIIIB complex
Organism: Saccharomyces cerevisiae S288C
Source: CYC2008 curated catalogue

Subunits:
1. BDP1
2. BRF1
3. SPT15

Method: Reconstituted Complex
References: PMID 1458536